Organism: Saccharomyces cerevisiae S288C
Location: Cell membrane; Multi-pass membrane protein
General function: Involved in protein binding
Specific function: Involved in the asymmetrical organization of phosphatidylethanolamine in the plasma membrane

## Reactions
Adenosine triphosphate + water + PC(14:0/0:0) => ADP + phosphate + PC(14:0/0:0)
Adenosine triphosphate + water + PE(14:0/0:0) => ADP + phosphate + PE(14:0/0:0)
Adenosine triphosphate + water + Lyso-PS(14:0/0:0) => ADP + phosphate + Lyso-PS(14:0/0:0)
Lyso-PI(14:0/0:0) + Adenosine triphosphate + water => Lyso-PI(14:0/0:0) + ADP + phosphate
Lyso-PS(0:0/14:0) + Adenosine triphosphate + water => Lyso-PS(0:0/14:0) + ADP + phosphate
Adenosine triphosphate + water + Lyso-PI(0:0/14:0) => ADP + phosphate + Lyso-PI(0:0/14:0)

## Pathways
Lysolipid incorporation into ER (PW002532); Lysolipid incorporation into ER PC(10:0/10:0) (PW002780); Lysolipid incorporation into ER PC(14:0/14:0) (PW002783); Lysolipid incorporation into ER PC(16:0/16:0) (PW002784); Lysolipid incorporation into ER PC(16:1(11Z)/16:1(11Z)) (PW002786)

## Metabolites
Adenosine triphosphate; water; phosphate; ADP; PC(14:0/0:0); PE(14:0/0:0); Lyso-PI(0:0/14:0); Lyso-PS(0:0/14:0)

## Gene Ontology
Component: cell part; membrane

## References
PMID 7645347, PMID 9169873, PMID 12133835, PMID 12842877, PMID 14562106, PMID 17330950, PMID 17563356, PMID 18407956

Protein: Alkylphosphocholine resistance protein LEM3 (LEM3, YNL323W, UniProt P42838); also called Brefeldin-A sensitivity protein 3, Ro-sensitive 3